Organisms with evidence: Streptomyces cattleya
Source: MetaCyc

Reaction steps:
1. S-adenosyl-L-methionine + fluoride => 5'-deoxy-5'-fluoroadenosine + L-methionine (EC 2.5.1.63)
   enzyme: 5'-fluoro-5'-deoxyadenosine synthase [Streptomyces cattleya], encoded by flA (Q70GK9); inhibited by S-adenosyl-L-homocysteine (competitive)
2. 5'-deoxy-5'-fluoroadenosine + phosphate <=> adenine + 5-fluoro-5-deoxy-D-ribose 1-phosphate (EC 2.4.2.1)
   enzyme: 5'-fluoro-5'-deoxy-adenosine phosphorylase [Streptomyces cattleya], encoded by flB (Q1EMV9)
3. 5-fluoro-5-deoxy-D-ribose 1-phosphate => 5-fluoro-5-deoxy-D-ribulose 1-phosphate (EC 5.3.1.-)
   enzyme: 5-fluoro-5-deoxy-ribose 1-phosphate isomerase [Streptomyces cattleya], encoded by iso (B6VP40)
4. 5-fluoro-5-deoxy-D-ribulose 1-phosphate => fluoroacetaldehyde + glycerone phosphate
   enzyme: 5-fluoro-5-deoxy-d-ribulose-1-phosphate aldolase, gene not recorded
5. fluoroacetaldehyde + L-threonine => acetaldehyde + 4-fluorothreonine (EC 2.2.1.8)
   enzyme: 4-fluorothreonine transaldolase [Streptomyces cattleya], encoded by 4-FTase (B6VP39); cofactors: pyridoxal 5'-phosphate
6. fluoroacetaldehyde + H2O + NAD+ => fluoroacetate + NADH + 2 H+ (EC 1.2.1.69)
   enzyme: fluoroacetaldehyde dehydrogenase, gene not recorded (protein fluoroacetaldehyde dehydrogenase monomer); inhibited by Cu2+, iodoacetamide
   follows step 4

Genes (4): flA, flB, iso, 4-FTase

This is the pathway fluoroacetate and fluorothreonine biosynthesis

Identifier: PWY-6644
Pathway class: Toxin Biosynthesis
Expected taxonomic range: Viridiplantae; Bacteria
Key reactions: 5'-fluoro-5'-deoxyadenosine synthase
References: PMID 3334144, 14973623, 19101471, 15209126, 16720268, 1262649, 11571203, 12404452, 11907567, 17574646, 13444108, 17288493, 13425454

Summary:
Despite the fact that fluorine is abundant in the earth's crust, organically bound fluorine is relatively rare in nature, owing to its low solubility and the high redox potential required for its oxidation.

Only a handful of biologically synthesized carbon-fluorine bonds are known [PMID 15209126]. The most common natural organofluorine species is fluoroacetate, a toxin found in the leaves and seeds of a variety of tropical plants, often in high concentrations [PMID 13444108, 3334144]. Other compounds include fluorooleate, fluoroacetone, nucleocidin (4'-fuoro-5'-O-sulphamoyladenosine), 4-fluorothreonine, and 2-fluorocitrate.

The extreme toxicity of fluoroacetate stems from its similarity to acetate. Fluoroacetate combines with coenzyme A to form fluoroacetyl-CoA, which can substitute for acetyl CoA in the tricarboxylic acid cycle. Fluoroacetyl-CoA reacts with citrate synthase to produce 2-fluorocitrate, a metabolite of which then binds very tightly to aconitase, halting the cycle. Sodium fluoroacetate was introduced as a rodenticide in the US in 1946, but its extreme toxicity limits its uses. Currently, it is licensed in the US for use against coyotes, which prey on sheep and goats, and in Australia and New Zealand to kill unwanted introduced species [PMID 17288493].

Only two bacterial strains, both actinomycetes, have been identified with the ability to synthesize organofluorine compounds. Streptomyces calvus produces nucleocidin [PMID 13425454, 1262649], while Streptomyces cattleya produces both fluoroacetate [PMID 11571203] and 4-fluorothreonine [PMID 12404452].

Most of the current knowledge about the biosynthesis of organofluorine compounds comes from Streptomyces cattleya.

About This Pathway

The first fluorine-biochemistry enzyme to be identified was 5'-fluoro-5'-deoxyadenosine synthase. The enzyme, discovered in the bacterium Streptomyces cattleya, catalyzes the fluorination of S-adenosyl-L-methionine (SAM) to form 5'-deoxy-5'-fluoroadenosine [PMID 11907567]. Subsequently, the different intermediates in the pathway were detected, usually by labelled isotopes studies. fluoroacetaldehyde was shown to be the precursor of both fluoroacetate and 4-fluorothreonine [Moss00], and the enzymes responsible for its conversions to those products, fluoroacetaldehyde dehydrogenase and 4-fluorothreonine transaldolase, respectively, were identified [PMID 11571203, 12404452]. 5-fluoro-5-deoxy-D-ribose 1-phosphate was shown to be an intermediate [PMID 14973623], and the last intermediate to be discovered was 5-fluoro-5-deoxy-D-ribulose 1-phosphate [PMID 17574646].

Characterization of the gene cluster for fluorometabolite biosynthesis, which included flA (the gene encoding 5'-fluoro-5'-deoxyadenosine synthase), has revealed several additional genes, including flB, the gene encoding the protein that catalyzes the second step in the pathway, 5'-fluoro-5'-deoxy-adenosine phosphorylase [PMID 16720268].

The only enzyme that has not been characterized from Streptomyces cattleya at this point is the aldolase that catalyzes the formation of fluoroacetaldehyde from 5-fluoro-5-deoxy-D-ribulose 1-phosphate. An in vitro assay utilizing the proteins from Streptomyces cattleya, along with a fuculose aldolase from Streptomyces coelicolor, substituting for the missing aldolase, was successful in reconstituting the biosynthesis of 4-fluorothreonine starting from the fluoride ion [PMID 19101471].
